MYL10 (Homo sapiens): relations recorded in Comparative Toxicogenomics Database
Pathway Commons computed the links between genes from records about chemicals. Many just mean that two genes share a chemical or a treatment in the cited papers.

MYL10 has its expression controlled by ESR2 [PMID 20404318]; NOG [PMID 27188386].
MYL10 is affected by (+)-catechin [PMID 24763279]; 17beta-estradiol [PMID 20404318]; 2,3,7,8-tetrachlorodibenzodioxine [PMID 21296121]; aflatoxin B1 [PMID 30157460]; benzo[a]pyrene [PMID 27901495]; dorsomorphin [PMID 27188386]; entinostat [PMID 26272509, 27188386]; perfluorobutyric acid [PMID 36251517]; perfluorooctanoic acid [PMID 36251517].